PAS_chr4_0334 regulon
Komagataella phaffii GS115, YEASTRACT+

Systematic name: PAS_chr4_0334
Product: Transcription factor involved in glucose repression
Targets: 1 genes: 0 with DNA binding evidence, 1 with expression evidence, 0 with both
Sign: positive means that the factor raises the gene's expression

RT-PCR WT vs TF deletion mutant (indirect evidence; PMID 28150747). Strain Pichia pastoris GS115. Condition: 1% Glycerol. Genes negatively regulated (1):
PAS_chr1-3_0165
